MNXR157290: FAD 15

Reaction: C5-tetradecanoyl-CoA (MNXM1092634) + NADH (MNXM10) + acetyl-CoA (MNXM1104266) + FADH2 (MNXM1105762) = FAD (MNXM1364149) + (9Z)-hexadecenoyl-CoA (MNXM1364251) + CoA (MNXM727276) + NAD(+) (MNXM8)
Not balanced or not checked.
Compounds:
- C5-tetradecanoyl-CoA (MNXM1092634; biggM:c5tetdcoa)
- NADH (MNXM10; chebi:57945), C21H27N7O14P2, charge -2, SMILES NC(=O)C1=CN([C@@H]2O[C@H](COP(=O)([O-])OP(=O)([O-])OC[C@H]3O[C@@H](N4C=NC5=C4N=CN=C5N)[C@H](O)[C@@H]3O)[C@@H](O)[C@H]2O)C=CC1
- acetyl-CoA (MNXM1104266; chebi:57288), C23H34N7O17P3S, charge -4, SMILES CC(=O)SCCNC(=O)CCNC(=O)[C@H](O)C(C)(C)COP(=O)([O-])OP(=O)([O-])OC[C@H]1O[C@@H](N2C=NC3=C2N=CN=C3N)[C@H](O)[C@@H]1OP(=O)([O-])[O-]
- FADH2 (MNXM1105762; chebi:58307), C27H33N9O15P2, charge -2, SMILES CC1=CC2=C(C=C1C)N(C[C@H](O)[C@H](O)[C@H](O)COP(=O)([O-])OP(=O)([O-])OC[C@H]1O[C@@H](N3C=NC4=C3N=CN=C4N)[C@H](O)[C@@H]1O)C1=C(N2)C(=O)NC(=O)N1
- FAD (MNXM1364149; chebi:57692), C27H33N9O15P2, charge 0, SMILES CC1=CC2=C(C=C1C)N(C[C@H](O)[C@H](O)[C@H](O)COP(=O)(O)OP(=O)(O)OC[C@H]1O[C@@H](N3C=NC4=C3N=CN=C4N)[C@H](O)[C@@H]1O)C1=NC(=O)NC(=O)C1=N2
- (9Z)-hexadecenoyl-CoA (MNXM1364251; chebi:61540), C37H60N7O17P3S, charge -4, SMILES CCCCCC/C=C\CCCCCCCC(=O)SCCNC(=O)CCNC(=O)[C@H](O)C(C)(C)COP(=O)([O-])OP(=O)([O-])OC[C@H]1O[C@@H](N2C=NC3=C2N=CN=C3N)[C@H](O)[C@@H]1OP(=O)([O-])[O-]
- CoA (MNXM727276; chebi:57287), C21H32N7O16P3S, charge -4, SMILES CC(C)(COP(=O)([O-])OP(=O)([O-])OC[C@H]1O[C@@H](N2C=NC3=C2N=CN=C3N)[C@H](O)[C@@H]1OP(=O)([O-])[O-])[C@@H](O)C(=O)NCCC(=O)NCCS
- NAD(+) (MNXM8; chebi:57540), C21H26N7O14P2, charge -1, SMILES NC(=O)C1=CC=C[N+]([C@@H]2O[C@H](COP(=O)([O-])OP(=O)([O-])OC[C@H]3O[C@@H](N4C=NC5=C4N=CN=C5N)[C@H](O)[C@@H]3O)[C@@H](O)[C@H]2O)=C1

The same reaction in each source database:
- BiGG FAD_15 (FAD 15): Acetyl-CoA + Flavin adenine dinucleotide reduced + Nicotinamide adenine dinucleotide - reduced + C5-tetradecanoyl-CoA = Coenzyme A + Flavin adenine dinucleotide oxidized + Hexadecenoyl-CoA (n-C16:1CoA) + Nicotinamide adenine dinucleotide
